Pathway figure: Working model of SRD5A1 inducing CRC progression
Paper: Steroid 5α-Reductase Type I Induces Cell Viability and Migration via Nuclear Factor-κB/Vascular Endothelial Growth Factor Signaling Pathway in Colorectal Cancer. Rongfang Wei, et al. Front Oncol. 2020;10:1501. PMC7484213, F6
Text mining of the figure suggests these Homo sapiens genes: VEGFD, VEGFB, PGF, VEGFA, VEGFC, SRD5A1
